MNXR168218: 16S rRNA (cytosine(1407)-C(5))-methyltransferase

Reaction: cytidine(1407) in 16S rRNA (MNXM1089984) + S-adenosyl-L-methionine (MNXM1363767) = 5-methylcytidine(1407) in 16S rRNA (MNXM1089985) + S-adenosyl-L-homocysteine (MNXM1102167)
Not balanced or not checked.
EC numbers: 2.1.1.178 (16S rRNA (cytosine(1407)-C(5))-methyltransferase)

The same reaction in each source database:
- Rhea 42756: cytidine(1407) in 16S rRNA + S-adenosyl-L-methionine = 5-methylcytidine(1407) in 16S rRNA + S-adenosyl-L-homocysteine + H(+)
